Curated chemical-gene interactions, Comparative Toxicogenomics Database
Organism: Rattus norvegicus

The compound results in increased expression of mRNA:
- Cdkn1a, Mdm2 (PMID 26558467)

The compound results in decreased expression of protein:
- Mki67, Top2a (PMID 26558467)

The compound results in increased expression of protein:
- Cdkn1a (PMID 26558467)

Compound: Carbadox (MeSH D002218)
